SBML model, repository biomodels-net/path2models: Pathogenic Escherichia coli infection

Organism: Homo sapiens
Annotated as: KEGG hsa05130

Model of “Pathogenic Escherichia coli infection” in “Homo sapiens (human)”
Enteropathogenic E. coli (EPEC) and enterohemorrhagic E. coli (EHEC) are closely related pathogenic strains of Escherichia coli. The hallmark of EPEC/EHEC infections [DS:H00278 H00277] is induction of attaching and effacing (A/E) lesions that damage intestinal epithelial cells. The capacity to form A/E lesions is encoded mainly by the locus of enterocyte effacement (LEE) pathogenicity island. Tir, Map, EspF, EspG are known LEE-encoded effector proteins secreted via the type III secretion system, which is also LEE-encoded, into the host cell. EPEC and EHEC Tir's link the extracellular bacterium to the cell cytoskeleton. Map and EspF are involved in mitochondrion membrane permeabilization. EspG interacts with tubulins and stimulates microtubule destabilization. LEE-encoded adhesin or intimin (Eae) is exported via the general secretory pathway to the periplasm, where it is inserted into the outer membrane. In addition to Tir, two potential host cell-carried intimin receptors, beta1 integrin (ITGB1) and nucleolin (NCL), have so far been identified. The distinguishing feature of EHEC is the elaboration of Shiga-like toxin (Stx). Stx cleaves ribosomal RNA, thereby disrupting protein synthesis and killing the intoxicated epithelial or endothelial cells.
Original Entry
KGML comment: “Creation date: Nov 16, 2009 16:35:10 +0900 (JST)”
KGML version was: 0.71

Compartments: Pathogenic Escherichia coli infection (size 1)

Species
- Regulation of actin cytoskeleton: symbol qual_Regulation_of_actin_cytoskeleton; KEGG hsa04810; GO:0030036. Original Kegg Entry Regulation of actin cytoskeleton - Homo sapiens (human)
- CD14: symbol qual_CD14; KEGG hsa:929; GeneID 929; OMIM:158120; Ensembl ENSG00000170458; UniProt P08571 CD14; hgnc HGNC:1628. Original Kegg Entry Description for “CD14”: CD14 molecule
- LY96: symbol qual_LY96; KEGG hsa:23643; GeneID 23643; OMIM:605243; Ensembl ENSG00000154589; UniProt Q9Y6Y9 LY96; UniProt E5RJJ7 LY96; hgnc HGNC:17156. Original Kegg Entry Description for “LY96, ESOP-1, MD-2, MD2, ly-96”: lymphocyte antigen 96
- Flagellar assembly: symbol qual_Flagellar_assembly; KEGG map02040. Original Kegg Entry Flagellar assembly
- Adherens junction: symbol qual_Adherens_junction; KEGG hsa04520; GO:0005912. Original Kegg Entry Adherens junction - Homo sapiens (human)
- Tight junction: symbol qual_Tight_junction; KEGG hsa04530; GO:0005923. Original Kegg Entry Tight junction - Homo sapiens (human)
- Toll-like receptor signaling pathway: symbol qual_Tolllike_receptor_signaling_pathway; KEGG hsa04620. Original Kegg Entry Toll-like receptor signaling pathway - Homo sapiens (human)
- Bacterial secretion system: symbol qual_Bacterial_secretion_system; KEGG map03070. Original Kegg Entry Bacterial secretion system
- TLR4: symbol qual_TLR4; KEGG hsa:7099; GeneID 7099; OMIM:603030; Ensembl ENSG00000136869; UniProt O00206 TLR4; UniProt D1CS53 TLR4; hgnc HGNC:11850. Original Kegg Entry Description for “TLR4, ARMD10, CD284, TOLL, hToll”: toll-like receptor 4
- TLR5: symbol qual_TLR5; KEGG hsa:7100; GeneID 7100; OMIM:603031; Ensembl ENSG00000187554; UniProt O60602 TLR5; hgnc HGNC:11851. Original Kegg Entry Description for “TLR5, FLJ10052, MGC126430, MGC126431, SLEB1, TIL3”: toll-like receptor 5
- TUBA: symbol qual_TUBA; KEGG hsa:10376; KEGG hsa:112714; KEGG hsa:113457; KEGG hsa:51807; KEGG hsa:7277; KEGG hsa:7278; KEGG hsa:7846; KEGG hsa:79861. Original Kegg Entry Description for “TUBA1B, K-ALPHA-1”: tubulin, alpha 1b Description for “TUBA3E”: tubulin, alpha 3e Description for “TUBA3D, H2-ALPHA, TUBA3C”: tubulin, alpha 3d Description for “TUBA8, TUBAL2”: tubulin, alpha 8 Description for “TUBA4A, FLJ30169, H2-ALPHA, TUBA1”: tubulin, alpha 4a Description for “TUBA3C, TUBA2, TUBA3D, bA408E5.3”: tubulin, alpha 3c Description for “TUBA1A, B-ALPHA-1, FLJ25113, LIS3, TUBA3”: tubulin, alpha 1a Description for “TUBAL3, FLJ21665, MGC119347, MGC119349”: tubulin, alpha-like 3 Description for “TUBA1C, MGC10851, MGC14580, TUBA6, bcm948”: tubulin,
- CDH1: symbol qual_CDH1; KEGG hsa:999; GeneID 999; OMIM:192090; Ensembl ENSG00000039068; UniProt P12830 CDH1; UniProt A8K1U7 CDH1; hgnc HGNC:1748. Original Kegg Entry Description for “CDH1, Arc-1, CD324, CDHE, ECAD, LCAM, UVO”: cadherin 1, type 1, E-cadherin (epithelial)
- YWHAQ: symbol qual_YWHAQ; KEGG hsa:10971; GeneID 10971; OMIM:609009; Ensembl ENSG00000134308; UniProt P27348 YWHAQ; hgnc HGNC:12854. Original Kegg Entry Description for “YWHAQ, 14-3-3, 1C5, HS1”: tyrosine 3-monooxygenase/tryptophan 5-monooxygenase activation protein, theta polypeptide
- Apoptosis: symbol qual_Apoptosis; KEGG hsa04210; GO:0006915. Original Kegg Entry Apoptosis - Homo sapiens (human)
- Cephalin: symbol qual_Cephalin; KEGG C00350; CHEBI:16038. Original Kegg Entry L-1-Phosphatidylethanolamine All given names: Phosphatidylethanolamine (3-Phosphatidyl)ethanolamine (3-Phosphatidyl)-ethanolamine Cephalin O-(1-beta-Acyl-2-acyl-sn-glycero-3-phospho)ethanolamine 1-Acyl-2-acyl-sn-glycero-3-phosphoethanolamine L-1-Phosphatidylethanolamine Formula: C7H12NO8PR2
- YWHAZ: symbol qual_YWHAZ; KEGG hsa:7534; GeneID 7534; OMIM:601288; Ensembl ENSG00000164924; UniProt P63104 YWHAZ; UniProt D0PNI1; hgnc HGNC:12855. Original Kegg Entry Description for “YWHAZ, 14-3-3-zeta, KCIP-1, MGC111427, MGC126532, MGC138156, YWHAD”: tyrosine 3-monooxygenase/tryptophan 5-monooxygenase activation protein, zeta polypeptide
- KRT18: symbol qual_KRT18; KEGG hsa:3875; GeneID 3875; OMIM:148070; Ensembl ENSG00000111057; UniProt P05783 KRT18; hgnc HGNC:6430. Original Kegg Entry Description for “KRT18, CYK18, K18”: keratin 18
- CTNNB1: symbol qual_CTNNB1; KEGG hsa:1499; GeneID 1499; OMIM:116806; Ensembl ENSG00000168036; UniProt P35222 CTNNB1; hgnc HGNC:2514. Original Kegg Entry Description for “CTNNB1, CTNNB, DKFZp686D02253, FLJ25606, FLJ37923”: catenin (cadherin-associated protein), beta 1, 88kDa
- CTTN: symbol qual_CTTN; KEGG hsa:2017; KEGG hsa:3059; GeneID 2017; GeneID 3059; OMIM:164765; OMIM:601306; Ensembl ENSG00000085733; Ensembl ENSG00000180353. Original Kegg Entry Description for “CTTN, EMS1, FLJ34459”: cortactin Description for “HCLS1, CTTNL, HS1”: hematopoietic cell-specific Lyn substrate 1
- ROCK: symbol qual_ROCK; KEGG hsa:6093; KEGG hsa:9475; GeneID 6093; GeneID 9475; OMIM:601702; OMIM:604002; Ensembl ENSG00000067900; Ensembl ENSG00000134318. Original Kegg Entry Description for “ROCK1, MGC131603, MGC43611, P160ROCK, PRO0435, ROCK-I”: Rho-associated, coiled-coil containing protein kinase 1 (EC:2.7.11.1) Description for “ROCK2, KIAA0619, ROCK-II”: Rho-associated, coiled-coil containing protein kinase 2 (EC:2.7.11.1)
- OCLN: symbol qual_OCLN; KEGG hsa:100506658; GeneID 100506658; OMIM:602876; Ensembl ENSG00000197822; UniProt Q16625 OCLN; UniProt A8K3T2; UniProt D2DU64 OCLN; hgnc HGNC:8104. Original Kegg Entry Description for “OCLN, BLCPMG, FLJ08163, FLJ18079, FLJ77961, FLJ94056, MGC34277”: occludin (EC:2.1.1.67)
- EZR: symbol qual_EZR; KEGG hsa:7430; GeneID 7430; OMIM:123900; Ensembl ENSG00000092820; UniProt P15311 EZR; hgnc HGNC:12691. Original Kegg Entry Description for “EZR, CVIL, CVL, DKFZp762H157, FLJ26216, MGC1584, VIL2”: ezrin
- CDC42: symbol qual_CDC42; KEGG hsa:998; GeneID 998; OMIM:116952; Ensembl ENSG00000070831; UniProt P60953 CDC42; hgnc HGNC:1736. Original Kegg Entry Description for “CDC42, CDC42Hs, G25K”: cell division cycle 42 (GTP binding protein, 25kDa)
- FYN: symbol qual_FYN; KEGG hsa:25; KEGG hsa:2534; GeneID 25; GeneID 2534; OMIM:189980; OMIM:137025; Ensembl ENSG00000097007; Ensembl ENSG00000010810. Original Kegg Entry Description for “ABL1, ABL, JTK7, bcr/abl, c-ABL, p150, v-abl”: c-abl oncogene 1, non-receptor tyrosine kinase (EC:2.7.10.2) Description for “FYN, MGC45350, SLK, SYN, p59-FYN”: FYN oncogene related to SRC, FGR, YES (EC:2.7.10.2)
- PRKCA: symbol qual_PRKCA; KEGG hsa:5578; GeneID 5578; OMIM:176960; Ensembl ENSG00000154229; UniProt P17252 PRKCA; UniProt B5BU22 PRKCA; UniProt Q7Z727; hgnc HGNC:9393. Original Kegg Entry Description for “PRKCA, AAG6, MGC129900, MGC129901, PKC-alpha, PKCA, PRKACA”: protein kinase C, alpha
- WAS: symbol qual_WAS; KEGG hsa:7454; KEGG hsa:8976; GeneID 7454; GeneID 8976; OMIM:300392; OMIM:605056; Ensembl ENSG00000015285; Ensembl ENSG00000106299. Original Kegg Entry Description for “WAS, IMD2, SCNX, THC, THC1, WASP”: Wiskott-Aldrich syndrome (eczema-thrombocytopenia) Description for “WASL, DKFZp779G0847, MGC48327, N-WASP, NWASP”: Wiskott-Aldrich syndrome-like
- CLDN1: symbol qual_CLDN1; KEGG hsa:9076; GeneID 9076; OMIM:603718; Ensembl ENSG00000163347; UniProt O95832 CLDN1; UniProt A5JSJ9; hgnc HGNC:2032. Original Kegg Entry Description for “CLDN1, CLD1, ILVASC, SEMP1”: claudin 1
- ITGB1: symbol qual_ITGB1; KEGG hsa:3688; GeneID 3688; OMIM:135630; Ensembl ENSG00000150093; UniProt P05556 ITGB1; hgnc HGNC:6153. Original Kegg Entry Description for “ITGB1, CD29, FNRB, GPIIA, MDF2, MSK12, VLA-BETA, VLAB”: integrin, beta 1 (fibronectin receptor, beta polypeptide, antigen CD29 includes MDF2, MSK12)
- NCK: symbol qual_NCK; KEGG hsa:4690; KEGG hsa:8440; GeneID 4690; GeneID 8440; OMIM:600508; OMIM:604930; Ensembl ENSG00000158092; Ensembl ENSG00000071051. Original Kegg Entry Description for “NCK1, MGC12668, NCK, NCKalpha, nck-1”: NCK adaptor protein 1 Description for “NCK2, GRB4, NCKbeta”: NCK adaptor protein 2
- ARHGEF2: symbol qual_ARHGEF2; KEGG hsa:9181; GeneID 9181; OMIM:607560; Ensembl ENSG00000116584; UniProt Q92974 ARHGEF2; hgnc HGNC:682. Original Kegg Entry Description for “ARHGEF2, DKFZp547L106, DKFZp547P1516, FLJ45440, GEF, GEF-H1, GEFH1, KIAA0651, LFP40, P40”: Rho/Rac guanine nucleotide exchange factor (GEF) 2
- RHOA: symbol qual_RHOA; KEGG hsa:387; GeneID 387; OMIM:165390; Ensembl ENSG00000067560; UniProt P61586 RHOA; UniProt Q9BVT0; hgnc HGNC:667. Original Kegg Entry Description for “RHOA, ARH12, ARHA, RHO12, RHOH12”: ras homolog gene family, member A
- NCL: symbol qual_NCL; KEGG hsa:4691; GeneID 4691; OMIM:164035; Ensembl ENSG00000115053; UniProt P19338 NUCLEOLIN; UniProt B3KM80; hgnc HGNC:7667. Original Kegg Entry Description for “NCL, C23, FLJ45706, FLJ59041”: nucleolin
- TUBB: symbol qual_TUBB; KEGG hsa:10381; KEGG hsa:10382; KEGG hsa:10383; KEGG hsa:203068; KEGG hsa:347688; KEGG hsa:347733; KEGG hsa:56604; KEGG hsa:7280. Original Kegg Entry Description for “TUBB3, CDCBM, CFEOM3A, TUBB4, beta-4”: tubulin, beta 3 class III Description for “TUBB4A, TUBB4, TUBB5, beta-5”: tubulin, beta 4A class IVa Description for “TUBB4B, Beta2, TUBB2, TUBB2C”: tubulin, beta 4B class IVb Description for “TUBB, M40, MGC117247, MGC16435, OK/SW-cl.56, TUBB1, TUBB5”: tubulin, beta class I Description for “TUBB8, FLJ40100, bA631M21.2”: tubulin, beta 8 class VIII Description for “TUBB2B, DKFZp566F223, FLJ98847, MGC8685, bA506K6.1”: tubulin, beta 2B class IIb Description for “TUBB2A, TUBB, TUBB2, dJ40E16.7”: tubulin, beta 2A class IIa D
- ARPC: symbol qual_ARPC; KEGG hsa:10092; KEGG hsa:10093; KEGG hsa:10094; KEGG hsa:10095; KEGG hsa:10109; KEGG hsa:10552; KEGG hsa:653888; KEGG hsa:81873. Original Kegg Entry Description for “ARPC5, ARC16, MGC88523, dJ127C7.3, p16-Arc”: actin related protein 2/3 complex, subunit 5, 16kDa Description for “ARPC4, ARC20, MGC13544, P20-ARC”: actin related protein 2/3 complex, subunit 4, 20kDa Description for “ARPC3, ARC21, p21-Arc”: actin related protein 2/3 complex, subunit 3, 21kDa Description for “ARPC1B, ARC41, p40-ARC, p41-ARC”: actin related protein 2/3 complex, subunit 1B, 41kDa Description for “ARPC2, ARC34, PNAS-139, p34-Arc”: actin related protein 2/3 complex, subunit 2, 34kDa Description for “ARPC1A, Arc40, SOP2Hs, SOP2L”: actin related p
- ACT: symbol qual_ACT; KEGG hsa:60; KEGG hsa:71; GeneID 60; GeneID 71; OMIM:102630; OMIM:102560; Ensembl ENSG00000075624; Ensembl ENSG00000184009. Original Kegg Entry Description for “ACTB, PS1TP5BP1”: actin, beta Description for “ACTG1, ACT, ACTG, DFNA20, DFNA26”: actin, gamma 1

Logical rules
- TLR4: 
   inputs: CD14 (activates)
- ARPC: 
   inputs: WAS (activates)
- ACT: 
   inputs: ARPC (activates)
- ARHGEF2: 
   inputs: TUBB (activates)
- ARHGEF2: 
   inputs: TUBA (activates)
- RHOA: 
   inputs: ARHGEF2 (activates)
- ROCK: 
   inputs: RHOA (activates)